Reaction: H2O + Propionylthiocholine <-> Propanoate + Thiocholine (SABIO-RK)
MetaNetX Reaction: MNXR133685

Hirudo medicinalis: acetylcholinesterase (EC 3.1.1.7). Source: Solubilization, molecular forms, purification and substrate specificity of two acetylcholinesterases in the medicinal leech (Hirudo medicinalis) (PMID 7702560).
  - H2O + Propionylthiocholine => Propanoate + Thiocholine; rate law Michaelis-Menten; pH 7.2, 25 °C; Km(Propionylthiocholine) 0.000123 M, kcat 41.6 s^-1, concentration(Propionylthiocholine) 3e-06 to 0.0001 M, Vmax 0.0005617 mol s^-1 g^-1, kcat/Km(Propionylthiocholine) 3.38e+05 M^-1 s^-1
  - H2O + Propionylthiocholine => Propanoate + Thiocholine; rate law Michaelis-Menten; pH 7.2, 25 °C; kcat 44.52 s^-1, Km(Propionylthiocholine) 3.2e-05 M, concentration(Propionylthiocholine) 3e-06 to 0.0001 M, kcat/Km(Propionylthiocholine) 1.39e+06 M^-1 s^-1, Vmax 0.0005067 mol s^-1 g^-1
  - Propionylthiocholine + H2O => Thiocholine + Propanoate; inhibited by Edrophonium; rate law Competitive inhibition; pH 7.2, 25 °C; concentration(Edrophonium) 1e-07 to 1e-06 M, Vmax 0.0005617 mol s^-1 g^-1, Ki(Edrophonium) 1.2e-07 M, concentration(Propionylthiocholine) 3e-06 to 0.0001 M, Km(Propionylthiocholine) 0.000123 M
  - Propionylthiocholine + H2O => Thiocholine + Propanoate; inhibited by Procainamide; rate law Competitive inhibition; pH 7.2, 25 °C; Vmax 0.0005617 mol s^-1 g^-1, concentration(Procainamide) 1.5e-06 to 1e-05 M, Km(Propionylthiocholine) 0.000123 M, Ki(Procainamide) 1e-06 M, concentration(Propionylthiocholine) 3e-06 to 0.0001 M
  - Propionylthiocholine + H2O => Thiocholine + Propanoate; inhibited by Propidium; rate law Noncompetitive inhibition; pH 7.2, 25 °C; concentration(Propionylthiocholine) 3e-06 to 0.0001 M, Km(Propionylthiocholine) 0.000123 M, concentration(Propidium) 1e-06 to 5e-06 M, Vmax 0.0005617 mol s^-1 g^-1, Ki(Propidium) 3.2e-07 M
  - H2O + Propionylthiocholine => Thiocholine + Propanoate; inhibited by Edrophonium; rate law Competitive inhibition; pH 7.2, 25 °C; concentration(Propionylthiocholine) 3e-06 to 0.0001 M, Km(Propionylthiocholine) 3.2e-05 M, Vmax 0.0005067 mol s^-1 g^-1, concentration(Edrophonium) 1e-07 to 1e-06 M, Ki(Edrophonium) 1.3e-07 M
  - H2O + Propionylthiocholine => Thiocholine + Propanoate; inhibited by Procainamide; rate law Competitive inhibition; pH 7.2, 25 °C; Ki(Procainamide) 5.5e-06 M, Km(Propionylthiocholine) 3.2e-05 M, concentration(Procainamide) 1.5e-06 to 1e-05 M, Vmax 0.0005067 mol s^-1 g^-1, concentration(Propionylthiocholine) 3e-06 to 0.0001 M
  - H2O + Propionylthiocholine => Thiocholine + Propanoate; inhibited by Propidium; rate law Noncompetitive inhibition; pH 7.2, 25 °C; Km(Propionylthiocholine) 3.2e-05 M, Ki(Propidium) 2.75e-06 M, concentration(Propidium) 1e-06 to 5e-06 M, Vmax 0.0005067 mol s^-1 g^-1, concentration(Propionylthiocholine) 3e-06 to 0.0001 M
  - H2O + Propionylthiocholine => Thiocholine + Propanoate; inhibited by Eserine
  - H2O + Propionylthiocholine => Thiocholine + Propanoate; inhibited by Diisopropyl fluorophosphate
  - Propionylthiocholine + H2O => Thiocholine + Propanoate; inhibited by Eserine
  - Propionylthiocholine + H2O => Propanoate + Thiocholine; inhibited by Diisopropyl fluorophosphate
Homo sapiens: acetylcholinesterase (EC 3.1.1.7), ACHE (P22303). Source: Dissection of the human acetylcholinesterase active center determinants of substrate specificity. Identification of residues constituting the anionic site, the hydrophobic site, and the acyl pocket (PMID 8349597).
  - Propionylthiocholine + H2O => Propanoate + Thiocholine; rate law Michaelis-Menten; recombinant; pH 8, 27 °C; kcat 2667 s^-1, kcat/Km(Propionylthiocholine) 1.067e+07 M^-1 s^-1, Km(Propionylthiocholine) 0.00025 M
  - H2O + Propionylthiocholine => Propanoate + Thiocholine
  - H2O + Propionylthiocholine => Thiocholine + Propanoate
  - Propionylthiocholine + H2O => Thiocholine + Propanoate
  - Propionylthiocholine + H2O => Propanoate + Thiocholine
Homo sapiens: cholinesterase (EC 3.1.1.8), BCHE (P06276). Source: Dissection of the human acetylcholinesterase active center determinants of substrate specificity. Identification of residues constituting the anionic site, the hydrophobic site, and the acyl pocket (PMID 8349597).
  - Propionylthiocholine + H2O => Thiocholine + Propanoate; rate law Michaelis-Menten; pH 8, 27 °C; kcat/Km(Propionylthiocholine) 3.033e+07 M^-1 s^-1, Km(Propionylthiocholine) 5.5e-05 M, kcat 1667 s^-1
Oncorhynchus gorbuscha: cholinesterase (EC 3.1.1.8).
  - H2O + Propionylthiocholine => Thiocholine + Propanoate; pH 7.4, 25 °C; Km(Propionylthiocholine) 0.00058 M, Vmax 5.5e-06 mol/s, specific enz. activity 0.0045 mol s^-1 g^-1
Oncorhynchus keta: cholinesterase (EC 3.1.1.8).
  - H2O + Propionylthiocholine => Propanoate + Thiocholine; pH 7.4, 25 °C; specific enz. activity 0.001833 mol s^-1 g^-1, Vmax 2.167e-06 mol/s, Km(Propionylthiocholine) 5.3e-05 M
Oncorhynchus kisutch: cholinesterase (EC 3.1.1.8).
  - H2O + Propionylthiocholine => Thiocholine + Propanoate; pH 7.4, 25 °C; Km(Propionylthiocholine) 0.00039 M, specific enz. activity 0.01517 mol s^-1 g^-1, Vmax 1.583e-05 mol/s
Oncorhynchus nerka: cholinesterase (EC 3.1.1.8).
  - Propionylthiocholine + H2O => Propanoate + Thiocholine; pH 7.4, 25 °C; Vmax 3.667e-06 mol/s, Km(Propionylthiocholine) 0.00019 M, specific enz. activity 0.003167 mol s^-1 g^-1
Salmo salar: cholinesterase (EC 3.1.1.8).
  - Propionylthiocholine + H2O => Thiocholine + Propanoate; pH 7.4, 25 °C; Km(Propionylthiocholine) 0.0015 M, Vmax 1e-06 mol/s, specific enz. activity 0.0006667 mol s^-1 g^-1